MNXR195551: glycerone phosphate:iminosuccinate alkyltransferase (cyclizing)

Reaction: Iminoaspartate (MNXM1370457) + dihydroxyacetone phosphate (MNXM77) = H(+) (MNXM1) + quinolinate (MNXM555) + phosphate (MNXM9) + 2 H2O (WATER)
Mass and charge balanced.
Compounds:
- Iminoaspartate (MNXM1370457; seedM:cpd03470), C4H4NO4, charge -1, SMILES [NH3+]C(=CC(=O)[O-])C(=O)[O-]
- dihydroxyacetone phosphate (MNXM77; chebi:57642), C3H5O6P, charge -2, SMILES O=C(CO)COP(=O)([O-])[O-]
- H(+) (MNXM1; mnx:PROTON), H, charge 1, SMILES [H+]
- quinolinate (MNXM555; chebi:29959), C7H3NO4, charge -2, SMILES O=C([O-])C1=CC=CN=C1C(=O)[O-]
- phosphate (MNXM9; chebi:43474), HO4P, charge -2, SMILES [H]OP(=O)([O-])[O-]
- H2O (WATER; mnx:WATER), H2O, charge 0, SMILES [H]O[H]
EC numbers: 2.5.1.72 (quinolinate synthase)

The same reaction in each source database:
- ModelSEED rxn02988 (glycerone phosphate:iminosuccinate alkyltransferase (cyclizing); NadA; QS; Quinolate synthase; R04292; quinolinate synthase; quinolinate synthetase; quinolinate synthetase a; quinolinatesynthase): 2 H2O + Phosphate + H+ + Quinolinate = Glycerone-phosphate + Iminoaspartate
- ModelSEED rxn20661 (quinolinate synthase; NadA; QS; QUINOLINATE-SYNTHA-RXN.d; Quinolate synthase; glycerone phosphate:iminosuccinate alkyltransferase (cyclizing); quinolinate synthetase; quinolinate synthetase a; quinolinatesynthase): Glycerone-phosphate + Iminoaspartate = 2 H2O + Phosphate + H+ + Quinolinate
